A compound

[Properties]
* Formula: C12H13NO4S
* Exact mass: 267.0565
* Mol weight: 267.30

[Classification]
* Pesticides > Pesticides > Fungicides > Amide fungicides

This compound is Oxycarboxin.
KEGG compound C10956

[Cross-references]
* CAS: 5259-88-1
* PubChem: 13139
* ChEBI: 7858
* J-GLOBAL: J3.071F
